PRODH2
Organism: Homo sapiens
Identifier: Q9UF12
Protein name: Hydroxyproline dehydrogenase

Regulation collected from pathway and interaction resources:
- ATM (Serine-protein kinase ATM) acts on PRODH2 [SPIKE; PMID 17525332]
- HNF1A (Hepatocyte nuclear factor 1-alpha) induces transcription of PRODH2 [ExTRI, NTNU.Curated; PMID 15581617]

Intercellular roles and location: intracellular, transmembrane